Deposition of ionizing energy leads to population decline via impaired meiosis
Adverse outcome pathway 396, AOP-Wiki

Abstract:
Despite the tolerance demonstrated under exposure to high acute doses (> 1 kGy) of ionizing radiation in the nematode Caenorhabditis elegans, adverse outcome at the reproductive level have been observed under exposure of early stages of larval development to low-medium chronic doses (≥ 2.8 Gy). L1-L4 larval stages were shown to be the most radiosensitive stages of development due to adverse effects on gamete production. Specifically, significant sperm reduction and dysregulation of genes related to sperm meiosis and maturation were identified as the main key events (KE1, KE2) causing reduced number of progeny (AO1). Adverse effects of ionizing radiation on proliferative cells were also shown by enhanced germ cell apoptosis (KE3, KE4) in F0 nematodes and significant DNA damage in embryonic cells (F1) of irradiated nematodes, which was corroborated by the dysregulation of genes related to cell-cycle checkpoints, DNA repair, embryonic and post-embryonic development. Increased ROS levels (MIE2) and AODs activation were measured in vivo and by gene expression analysis after chronic irradiation of F0 nematodes. This was not accompanied by any adverse effect on somatic cell viability or any visible phenotypical effect, indicating tolerance of somatic tissue compared to the observed adverse effects shown on the germ cells. The observed redox imbalance suggested a significant contribution of indirect effects, including oxidative damage to DNA (MIE3), and represented the molecular initiating event derived from ionization and excitation of atoms and molecules (MIE1) after chronic irradiation.

Events in order:
1. Molecular initiating event: Deposition of Ionizing Energy [molecular level]
2. Key event: Increase, Reactive oxygen species [cellular level]
3. Key event: Increase, DNA damage [molecular level]
4. Key event: Increase, Oxidative Stress [molecular level]
5. Key event: Increase, Cell cycle disruption [cellular level]
6. Key event: Altered, Meiotic chromosome dynamics [cellular level]
7. Key event: Increase, Oocyte apoptosis [cellular level]
8. Key event: Decreased spermatogenesis [organ level]
9. Key event: decreased, Fertility [individual level]
10. Key event: Decrease, Oogenesis [organ level]
11. Adverse outcome: Decrease, Reproduction [individual level]
12. Adverse outcome: Decrease of egg production and cummulative fecundity [individual level]
13. Adverse outcome: Decreased, Population size [population level]

Causal links:
- Deposition of Ionizing Energy -> Increase, DNA damage (adjacent, evidence high, quantitative understanding high)
- Deposition of Ionizing Energy -> Increase, Reactive oxygen species (adjacent, evidence high, quantitative understanding moderate)
- Increase, DNA damage -> Altered, Meiotic chromosome dynamics (adjacent, evidence moderate, quantitative understanding moderate)
- Increase, DNA damage -> Increase, Oocyte apoptosis (adjacent, evidence high, quantitative understanding high)
- Increase, DNA damage -> Increase, Cell cycle disruption (adjacent, evidence moderate, quantitative understanding low)
- Increase, Reactive oxygen species -> Increase, Oxidative Stress (adjacent, evidence high, quantitative understanding moderate)
- Increase, Oxidative Stress -> Increase, Oocyte apoptosis (adjacent, evidence moderate, quantitative understanding moderate)
- Increase, Cell cycle disruption -> Altered, Meiotic chromosome dynamics (adjacent, evidence low, quantitative understanding low)
- Altered, Meiotic chromosome dynamics -> Increase, Oocyte apoptosis (adjacent, evidence moderate, quantitative understanding moderate)
- Altered, Meiotic chromosome dynamics -> Decreased spermatogenesis (adjacent, evidence high, quantitative understanding high)
- Increase, Oocyte apoptosis -> Decrease, Oogenesis (adjacent, evidence moderate, quantitative understanding low)
- Increase, Oocyte apoptosis -> decreased, Fertility (adjacent, evidence high, quantitative understanding moderate)
- Decreased spermatogenesis -> decreased, Fertility (adjacent, evidence high, quantitative understanding high)
- Decreased spermatogenesis -> Decrease of egg production and cummulative fecundity (adjacent, evidence high, quantitative understanding high)
- decreased, Fertility -> Decrease of egg production and cummulative fecundity (adjacent, evidence high, quantitative understanding high)
- Decrease of egg production and cummulative fecundity -> Decreased, Population size (adjacent, evidence high, quantitative understanding high)
- Deposition of Ionizing Energy -> Increase, Oxidative Stress (non-adjacent, evidence high, quantitative understanding high)
- Deposition of Ionizing Energy -> Increase, Oocyte apoptosis (non-adjacent, evidence moderate, quantitative understanding moderate)
- Deposition of Ionizing Energy -> Altered, Meiotic chromosome dynamics (non-adjacent, evidence moderate, quantitative understanding moderate)
- Deposition of Ionizing Energy -> Decreased spermatogenesis (non-adjacent, evidence moderate, quantitative understanding moderate)
- Deposition of Ionizing Energy -> decreased, Fertility (non-adjacent, evidence moderate, quantitative understanding moderate)
- Deposition of Ionizing Energy -> Decrease of egg production and cummulative fecundity (non-adjacent, evidence moderate, quantitative understanding moderate)
- Deposition of Ionizing Energy -> Decreased, Population size (non-adjacent, evidence moderate, quantitative understanding moderate)
- Increase, Oocyte apoptosis -> Decrease of egg production and cummulative fecundity (non-adjacent, evidence moderate, quantitative understanding moderate)

Prototypical stressors: Gamma radiation; Ionizing Radiation

Taxa (evidence): Caenorhabditis elegans (high)
Life stages: Larval development (high)
Sex: Hermaphrodite (high)

References:
Hartman, P. S., & Herman, R. K. (1982). Radiation-sensitive mutants of Caenorhabditis elegans. Genetics, 102(2), 159-178.
Hodgkin, J., & Barnes, T. M. (1991). More is not better: brood size and population growth in a self-fertilizing nematode. Proceedings of the Royal Society of London. Series B: Biological Sciences, 246(1315), 19-24.
Shakes, D. C., Wu, J. C., Sadler, P. L., LaPrade, K., Moore, L. L., Noritake, A., & Chu, D. S. (2009). Spermatogenesis-specific features of the meiotic program in Caenorhabditis elegans. PLoS Genet, 5(8), e1000611.
Reisz, J. A., Bansal, N., Qian, J., Zhao, W., & Furdui, C. M. (2014). Effects of ionizing radiation on biological molecules—mechanisms of damage and emerging methods of detection. Antioxidants & redox signaling, 21(2), 260-292.
Buisset-Goussen, A., Goussen, B., Della-Vedova, C., Galas, S., Adam-Guillermin, C., & Lecomte-Pradines, C. (2014). Effects of chronic gamma irradiation: a multigenerational study using Caenorhabditis elegans. Journal of environmental radioactivity, 137, 190-197.
Engert, C. G., Droste, R., van Oudenaarden, A., & Horvitz, H. R. (2018). A Caenorhabditis elegans protein with a PRDM9-like SET domain localizes to chromatin-associated foci and promotes spermatocyte gene expression, sperm production and fertility. PLoS genetics, 14(4), e1007295.
Maremonti, E., Eide, D. M., Oughton, D. H., Salbu, B., Grammes, F., Kassaye, Y. A., ... & Brede, D. A. (2019). Gamma radiation induces life stage-dependent reprotoxicity in Caenorhabditis elegans via impairment of spermatogenesis. Science of the Total Environment, 695, 133835.
Maremonti, E., Eide, D. M., Rossbach, L. M., Lind, O. C., Salbu, B., & Brede, D. A. (2020). In vivo assessment of reactive oxygen species production and oxidative stress effects induced by chronic exposure to gamma radiation in Caenorhabditis elegans. Free radical biology and medicine, 152, 583-596.
Guédon, R., Maremonti, E., Armant, O., Galas, S., Brede, D. A., & Lecomte-Pradines, C. (2021). A systems biology analysis of reproductive toxicity effects induced by multigenerational exposure to ionizing radiation in C. elegans. Ecotoxicology and Environmental Safety, 225, 112793.